probable aminotransferase (PA4088)

Organism: Pseudomonas aeruginosa PAO1
Location: Cytoplasmic
Specific function: catalytic activity, pyridoxal phosphate binding, transaminase activity